Organism: Homo sapiens
Source: UbiBrowser, known E3 ligase substrates

Substrates (1):
- PELI1 (pellino E3 ubiquitin protein ligase 1): PMID 17675297

E3 family: SINGLE_OTHER
E3 ubiquitin ligase: IRAK1 (interleukin 1 receptor associated kinase 1)
